Organism: Homo sapiens
Source: PhosphoSitePlus regulatory sites

Modified sites with a known effect (7):
- S19 phosphorylation: KMAVESPsDSAENGQ | function: molecular association, regulation; enzymatic activity, inhibited | process: carcinogenesis, induced; cell motility, induced; cell growth, induced; transcription, inhibited | protein binding: H2AX (disrupted) | PMID 33574926
- T115 phosphorylation: KVRDRVRtKMERDIL | process: cell cycle regulation; cell growth, induced | PMID 36566564
- S227 phosphorylation: DHEKKAYsFCGTVEY | domain Pkinase | function: activity, induced; enzymatic activity, induced | process: carcinogenesis, induced; cell growth, induced; apoptosis, inhibited | note: upregulation of c-Myc, p21WAF1/CIP1, CCND2 and MCL1 | PMID 10980595; 23012246; 23708659
- S369 phosphorylation: TAKTPKDsPGIPPSA | domain Pkinase_C | function: protein conformation; enzymatic activity, induced | process: transcription, induced | PMID 15657420; 17446865
- S386 phosphorylation: HQLFRGFsFVAITSD | domain Pkinase_C | function: enzymatic activity, induced | PMID 37059179
- Y529 phosphorylation: TITKTVEyLHAQGVV | domain Pkinase | function: molecular association, regulation | process: apoptosis, altered; cell motility, induced; cell growth, induced | protein binding: ERK2 (induced); ERK1 (induced); FGFR3 (induced) | PMID 17785202; 18156174; 25014166
- T577 phosphorylation: AENGLLMtPCYTANF | domain Pkinase | function: phosphorylation; enzymatic activity, induced | note: induces phosphorylation at S227 | PMID 10980595; 36806093

Protein: RPS6KA3 (ribosomal protein S6 kinase A3)
Protein type: EC 2.7.11.1; KINASE; Kinase, protein; Protein kinase, AGC; Protein kinase, Ser/Thr (non-receptor)
UniProt: P51812
